Regulated entity: RNA Polymerase II
Type: complex
Organism: Homo sapiens
Identifier: SIGNOR-C391
Members: POLR2D, POLR2M, POLR2C, POLR2E, POLR2A, POLR2B, POLR2I, POLR2H, POLR2J, POLR2K, POLR2F, POLR2G, POLR2L, POLR2M, POLR2J2, POLR2J3

Curated causal relations that act on it:
1. AFF2 (AF4/FMR2 family member 2) up-regulates the activity of RNA Polymerase II (complex) by binding.
  Evidence (PMID 17135274; Homo sapiens): Here, we provide the first evidence for a direct role of AF4 in the regulation of transcriptional elongation by RNA polymerase II (Pol II). We demonstrate that mouse Af4 functions as a positive regulator of Pol II transcription elongation factor b (P-TEFb) kinase and, in complex with MLL fusion partners Af9, Enl and Af10, as a mediator of histone H3-K79 methylation by recruiting Dot1 to elongating Pol II. These pathways are interconnected and tightly regulated by the P-TEFb-dependent phosphorylation of Af4, Af9 and Enl which controls their transactivation activity and/or protein stability.
2. CHD8 (ATP-dependent chromatin remodeler CHD8) up-regulates the activity of RNA Polymerase II (complex) by binding.
  Evidence (PMID 19255092; Homo sapiens, HeLa cell): We also show that CHD8 associates with the elongating form of RNAPII, which is phosphorylated in its carboxy-terminal domain (CTD). Furthermore, CHD8-depleted cells are hypersensitive to drugs that inhibit RNAPII phosphorylation at serine 2, suggesting that CHD8 is required for an early step of the RNAPII transcription cycle.
3. Core mediator complex (complex: MED19, MED7, MED14, MED24, MED6, MED26, MED21, MED22, MED1, MED27, MED25, MED8, MED30, MED15, MED10, MED18, MED28, MED20, MED4, MED17, MED9, MED29, MED11, MED23, MED16, MED31) up-regulates the activity of RNA Polymerase II (complex) by binding.
  Evidence (PMID 25693131; Homo sapiens): The RNA polymerase II (Pol II) enzyme transcribes all protein-coding and most non-coding RNA genes and is globally regulated by Mediator — a large, conformationally flexible protein complex with a variable subunit composition (for example, a four-subunit cyclin-dependent kinase 8 module can reversibly associate with it). Because of its direct and extensive interactions with Pol II, Mediator regulates multiple stages of Pol II transcription (for example, initiation and re-initiation). Mediator interactions with the super elongation complex (SEC) also seem to be important for its regulation of Pol II elongation.
4. MYH9 (Myosin-9) up-regulates the activity of RNA Polymerase II (complex) by binding.
  Evidence (PMID 32685004; Homo sapiens, MGC-803 cell): Nuclear MYH9 bound to the CTNNB1 promoter through its DNA-binding domain, and interacted with myosin light chain 9, β-actin and RNA polymerase II to promote CTNNB1 transcription, which conferred resistance to anoikis in GC cells in vitro and in vivo.
5. PAF1C (complex: CDC73, CTR9, PAF1, LEO1, RTF1, WDR61) up-regulates the activity of RNA Polymerase II (complex) by binding.
  Evidence (PMID 20178742; Homo sapiens, HeLa cell): HPAF1C Independently and Cooperatively (with SII) Stimulates Transcription Elongation. Direct Interactions of hPAF1C with Pol II and SII Are Required for Its Intrinsic and Synergistic Effects on Chromatin Transcription.
6. SNAPC (complex: SNAPC1, SNAPC3, SNAPC5, SNAPC4, SNAPC2) up-regulates the activity of RNA Polymerase II (complex) by binding.
  Evidence (PMID 36369505): In eukaryotes, small nuclear RNAs (snRNAs) function in many fundamental cellular events such as precursor messenger RNA splicing, gene expression regulation, and ribosomal RNA processing. The snRNA activating protein complex (SNAPc) exclusively recognizes the proximal sequence element (PSE) at snRNA promoters and recruits RNA polymerase II or III to initiate transcription.
7. TFIIA (complex: GTF2A1, GTF2A2) up-regulates the activity of RNA Polymerase II (complex) by relocalization.
  Evidence (PMID 7724559; Homo sapiens): The human general transcription factor TFIIA is one of several factors involved in specific transcription by RNA polymerase II
8. TFIIF (complex: GTF2F2, GTF2F1) up-regulates the activity of RNA Polymerase II (complex) by relocalization.
  Evidence (PMID 18218714; Homo sapiens): Transcription processes in eukaryotes begin with the formation of a pre-initiation complex (PIC), composed of RNA polymerase II (Pol II) associated with five general transcription factors: TFIIB, TFIID, TFIIE, TFIIF, and TFIIH
9. NELF (complex: NELFE, NELFCD, NELFB, NELFA) down-regulates the activity of RNA Polymerase II (complex) by binding.
  Evidence (PMID 18628398; Homo sapiens): The Negative Elongation Factor (NELF) is a transcription regulatory complex that induces stalling of RNA polymerase II (Pol II) during early transcription elongation and represses expression of several genes studied to date, including Drosophila Hsp70, mammalian proto-oncogene junB, and HIV RNA. It is composed of four subunits, NELF-A, NELF-B, NELF-C/D, and NELF-E.
10. PHF3 (PHD finger protein 3) down-regulates the activity of RNA Polymerase II (complex) by binding.
  Evidence (PMID 34667177; Homo sapiens, HEK-293 cell): PHF3 interacts with RNA polymerase II through the SPOC domain. PHF3 negatively regulates mRNA levels. Here, we identify PHD-finger protein 3 (PHF3) as a regulator of transcription and mRNA stability that docks onto Pol II CTD through its SPOC domain. Our data suggest that PHF3 acts as a prominent effector of neuronal gene regulation by bridging transcription with mRNA decay. PHF3 SPOC preferentially binds RNA Pol II CTD phosphorylated on Serine-2
11. POLR2A (DNA-directed RNA polymerase II subunit RPB1) is a component of RNA Polymerase II (complex).
  Evidence (PMID 9852112; Homo sapiens, HeLa cell): Pol II is composed of 10–12 polypeptides ranging in size from 220 to 7 kDa, depending on the source of purification (11, 12, 13). The subunits of human pol II (or RNA polymerase B) have been defined as RPB1 (220 kDa), RPB2 (140 kDa), RPB3 (33 kDa), RPB4 (18 kDa), RPB5 (28 kDa), RPB6 (19 kDa), RPB7 (27 kDa), RPB8 (17 kDa), RPB9 (14.5 kDa), RPB10alpha (or RPB12, 7.0 kDa), RPB10beta (or RPB10, 7.6 kDa), and RPB11 (14 kDa) (3,11, 12, 13). RPB5, RPB6, RPB8, RPB10alpha, and RPB10beta are shared by all three eukaryotic RNA polymerases, whereas the rest of the RPB components are unique to pol II
12. POLR2B (DNA-directed RNA polymerase II subunit RPB2) is a component of RNA Polymerase II (complex).
  Evidence (PMID 9852112; Homo sapiens, HeLa cell): Pol II is composed of 10–12 polypeptides ranging in size from 220 to 7 kDa, depending on the source of purification (11, 12, 13). The subunits of human pol II (or RNA polymerase B) have been defined as RPB1 (220 kDa), RPB2 (140 kDa), RPB3 (33 kDa), RPB4 (18 kDa), RPB5 (28 kDa), RPB6 (19 kDa), RPB7 (27 kDa), RPB8 (17 kDa), RPB9 (14.5 kDa), RPB10alpha (or RPB12, 7.0 kDa), RPB10beta (or RPB10, 7.6 kDa), and RPB11 (14 kDa) (3,11, 12, 13). RPB5, RPB6, RPB8, RPB10alpha, and RPB10beta are shared by all three eukaryotic RNA polymerases, whereas the rest of the RPB components are unique to pol II
13. POLR2C (DNA-directed RNA polymerase II subunit RPB3) is a component of RNA Polymerase II (complex).
  Evidence (PMID 9852112; Homo sapiens, HeLa cell): Pol II is composed of 10–12 polypeptides ranging in size from 220 to 7 kDa, depending on the source of purification (11, 12, 13). The subunits of human pol II (or RNA polymerase B) have been defined as RPB1 (220 kDa), RPB2 (140 kDa), RPB3 (33 kDa), RPB4 (18 kDa), RPB5 (28 kDa), RPB6 (19 kDa), RPB7 (27 kDa), RPB8 (17 kDa), RPB9 (14.5 kDa), RPB10alpha (or RPB12, 7.0 kDa), RPB10beta (or RPB10, 7.6 kDa), and RPB11 (14 kDa) (3,11, 12, 13). RPB5, RPB6, RPB8, RPB10alpha, and RPB10beta are shared by all three eukaryotic RNA polymerases, whereas the rest of the RPB components are unique to pol II
14. POLR2D (DNA-directed RNA polymerase II subunit RPB4) is a component of RNA Polymerase II (complex).
  Evidence (PMID 9852112; Homo sapiens, HeLa cell): Pol II is composed of 10–12 polypeptides ranging in size from 220 to 7 kDa, depending on the source of purification (11, 12, 13). The subunits of human pol II (or RNA polymerase B) have been defined as RPB1 (220 kDa), RPB2 (140 kDa), RPB3 (33 kDa), RPB4 (18 kDa), RPB5 (28 kDa), RPB6 (19 kDa), RPB7 (27 kDa), RPB8 (17 kDa), RPB9 (14.5 kDa), RPB10alpha (or RPB12, 7.0 kDa), RPB10beta (or RPB10, 7.6 kDa), and RPB11 (14 kDa) (3,11, 12, 13). RPB5, RPB6, RPB8, RPB10alpha, and RPB10beta are shared by all three eukaryotic RNA polymerases, whereas the rest of the RPB components are unique to pol II
15. POLR2E (DNA-directed RNA polymerases I, II, and III subunit RPABC1) is a component of RNA Polymerase II (complex).
  Evidence (PMID 9852112; Homo sapiens, HeLa cell): Pol II is composed of 10–12 polypeptides ranging in size from 220 to 7 kDa, depending on the source of purification (11, 12, 13). The subunits of human pol II (or RNA polymerase B) have been defined as RPB1 (220 kDa), RPB2 (140 kDa), RPB3 (33 kDa), RPB4 (18 kDa), RPB5 (28 kDa), RPB6 (19 kDa), RPB7 (27 kDa), RPB8 (17 kDa), RPB9 (14.5 kDa), RPB10alpha (or RPB12, 7.0 kDa), RPB10beta (or RPB10, 7.6 kDa), and RPB11 (14 kDa) (3,11, 12, 13). RPB5, RPB6, RPB8, RPB10alpha, and RPB10beta are shared by all three eukaryotic RNA polymerases, whereas the rest of the RPB components are unique to pol II
16. POLR2F (DNA-directed RNA polymerases I, II, and III subunit RPABC2) is a component of RNA Polymerase II (complex).
  Evidence (PMID 9852112; Homo sapiens, HeLa cell): Pol II is composed of 10–12 polypeptides ranging in size from 220 to 7 kDa, depending on the source of purification (11, 12, 13). The subunits of human pol II (or RNA polymerase B) have been defined as RPB1 (220 kDa), RPB2 (140 kDa), RPB3 (33 kDa), RPB4 (18 kDa), RPB5 (28 kDa), RPB6 (19 kDa), RPB7 (27 kDa), RPB8 (17 kDa), RPB9 (14.5 kDa), RPB10alpha (or RPB12, 7.0 kDa), RPB10beta (or RPB10, 7.6 kDa), and RPB11 (14 kDa) (3,11, 12, 13). RPB5, RPB6, RPB8, RPB10alpha, and RPB10beta are shared by all three eukaryotic RNA polymerases, whereas the rest of the RPB components are unique to pol II
17. POLR2G (DNA-directed RNA polymerase II subunit RPB7) is a component of RNA Polymerase II (complex).
  Evidence (PMID 9852112; Homo sapiens, HeLa cell): Pol II is composed of 10–12 polypeptides ranging in size from 220 to 7 kDa, depending on the source of purification (11, 12, 13). The subunits of human pol II (or RNA polymerase B) have been defined as RPB1 (220 kDa), RPB2 (140 kDa), RPB3 (33 kDa), RPB4 (18 kDa), RPB5 (28 kDa), RPB6 (19 kDa), RPB7 (27 kDa), RPB8 (17 kDa), RPB9 (14.5 kDa), RPB10alpha (or RPB12, 7.0 kDa), RPB10beta (or RPB10, 7.6 kDa), and RPB11 (14 kDa) (3,11, 12, 13). RPB5, RPB6, RPB8, RPB10alpha, and RPB10beta are shared by all three eukaryotic RNA polymerases, whereas the rest of the RPB components are unique to pol II
18. POLR2H (DNA-directed RNA polymerases I, II, and III subunit RPABC3) is a component of RNA Polymerase II (complex).
  Evidence (PMID 9852112; Homo sapiens, HeLa cell): Pol II is composed of 10–12 polypeptides ranging in size from 220 to 7 kDa, depending on the source of purification (11, 12, 13). The subunits of human pol II (or RNA polymerase B) have been defined as RPB1 (220 kDa), RPB2 (140 kDa), RPB3 (33 kDa), RPB4 (18 kDa), RPB5 (28 kDa), RPB6 (19 kDa), RPB7 (27 kDa), RPB8 (17 kDa), RPB9 (14.5 kDa), RPB10alpha (or RPB12, 7.0 kDa), RPB10beta (or RPB10, 7.6 kDa), and RPB11 (14 kDa) (3,11, 12, 13). RPB5, RPB6, RPB8, RPB10alpha, and RPB10beta are shared by all three eukaryotic RNA polymerases, whereas the rest of the RPB components are unique to pol II
19. POLR2I (DNA-directed RNA polymerase II subunit RPB9) is a component of RNA Polymerase II (complex).
  Evidence (PMID 9852112; Homo sapiens, HeLa cell): Pol II is composed of 10–12 polypeptides ranging in size from 220 to 7 kDa, depending on the source of purification (11, 12, 13). The subunits of human pol II (or RNA polymerase B) have been defined as RPB1 (220 kDa), RPB2 (140 kDa), RPB3 (33 kDa), RPB4 (18 kDa), RPB5 (28 kDa), RPB6 (19 kDa), RPB7 (27 kDa), RPB8 (17 kDa), RPB9 (14.5 kDa), RPB10alpha (or RPB12, 7.0 kDa), RPB10beta (or RPB10, 7.6 kDa), and RPB11 (14 kDa) (3,11, 12, 13). RPB5, RPB6, RPB8, RPB10alpha, and RPB10beta are shared by all three eukaryotic RNA polymerases, whereas the rest of the RPB components are unique to pol II
20. POLR2J (DNA-directed RNA polymerase II subunit RPB11-a) is a component of RNA Polymerase II (complex).
  Evidence (PMID 9852112; Homo sapiens, HeLa cell): Pol II is composed of 10–12 polypeptides ranging in size from 220 to 7 kDa, depending on the source of purification (11, 12, 13). The subunits of human pol II (or RNA polymerase B) have been defined as RPB1 (220 kDa), RPB2 (140 kDa), RPB3 (33 kDa), RPB4 (18 kDa), RPB5 (28 kDa), RPB6 (19 kDa), RPB7 (27 kDa), RPB8 (17 kDa), RPB9 (14.5 kDa), RPB10alpha (or RPB12, 7.0 kDa), RPB10beta (or RPB10, 7.6 kDa), and RPB11 (14 kDa) (3,11, 12, 13). RPB5, RPB6, RPB8, RPB10alpha, and RPB10beta are shared by all three eukaryotic RNA polymerases, whereas the rest of the RPB components are unique to pol II
21. POLR2J2 (DNA-directed RNA polymerase II subunit RPB11-b1) is a component of RNA Polymerase II (complex).
  Evidence (PMID 9852112; Homo sapiens): Pol II is composed of 10–12 polypeptides ranging in size from 220 to 7 kDa, depending on the source of purification (11, 12, 13). The subunits of human pol II (or RNA polymerase B) have been defined as RPB1 (220 kDa), RPB2 (140 kDa), RPB3 (33 kDa), RPB4 (18 kDa), RPB5 (28 kDa), RPB6 (19 kDa), RPB7 (27 kDa), RPB8 (17 kDa), RPB9 (14.5 kDa), RPB10alpha (or RPB12, 7.0 kDa), RPB10beta (or RPB10, 7.6 kDa), and RPB11 (14 kDa) (3,11, 12, 13). RPB5, RPB6, RPB8, RPB10alpha, and RPB10beta are shared by all three eukaryotic RNA polymerases, whereas the rest of the RPB components are unique to pol II
22. POLR2J3 (DNA-directed RNA polymerase II subunit RPB11-b2) is a component of RNA Polymerase II (complex).
  Evidence (PMID 9852112; Homo sapiens, HeLa cell): Pol II is composed of 10–12 polypeptides ranging in size from 220 to 7 kDa, depending on the source of purification (11, 12, 13). The subunits of human pol II (or RNA polymerase B) have been defined as RPB1 (220 kDa), RPB2 (140 kDa), RPB3 (33 kDa), RPB4 (18 kDa), RPB5 (28 kDa), RPB6 (19 kDa), RPB7 (27 kDa), RPB8 (17 kDa), RPB9 (14.5 kDa), RPB10alpha (or RPB12, 7.0 kDa), RPB10beta (or RPB10, 7.6 kDa), and RPB11 (14 kDa) (3,11, 12, 13). RPB5, RPB6, RPB8, RPB10alpha, and RPB10beta are shared by all three eukaryotic RNA polymerases, whereas the rest of the RPB components are unique to pol II
23. POLR2K (DNA-directed RNA polymerases I, II, and III subunit RPABC4) is a component of RNA Polymerase II (complex).
  Evidence (PMID 9852112; Homo sapiens, HeLa cell): Pol II is composed of 10–12 polypeptides ranging in size from 220 to 7 kDa, depending on the source of purification (11, 12, 13). The subunits of human pol II (or RNA polymerase B) have been defined as RPB1 (220 kDa), RPB2 (140 kDa), RPB3 (33 kDa), RPB4 (18 kDa), RPB5 (28 kDa), RPB6 (19 kDa), RPB7 (27 kDa), RPB8 (17 kDa), RPB9 (14.5 kDa), RPB10alpha (or RPB12, 7.0 kDa), RPB10beta (or RPB10, 7.6 kDa), and RPB11 (14 kDa) (3,11, 12, 13). RPB5, RPB6, RPB8, RPB10alpha, and RPB10beta are shared by all three eukaryotic RNA polymerases, whereas the rest of the RPB components are unique to pol II
24. POLR2L (DNA-directed RNA polymerases I, II, and III subunit RPABC5) is a component of RNA Polymerase II (complex).
  Evidence (PMID 9852112; Homo sapiens, HeLa cell): Pol II is composed of 10–12 polypeptides ranging in size from 220 to 7 kDa, depending on the source of purification (11, 12, 13). The subunits of human pol II (or RNA polymerase B) have been defined as RPB1 (220 kDa), RPB2 (140 kDa), RPB3 (33 kDa), RPB4 (18 kDa), RPB5 (28 kDa), RPB6 (19 kDa), RPB7 (27 kDa), RPB8 (17 kDa), RPB9 (14.5 kDa), RPB10alpha (or RPB12, 7.0 kDa), RPB10beta (or RPB10, 7.6 kDa), and RPB11 (14 kDa) (3,11, 12, 13). RPB5, RPB6, RPB8, RPB10alpha, and RPB10beta are shared by all three eukaryotic RNA polymerases, whereas the rest of the RPB components are unique to pol II
25. POLR2M (DNA-directed RNA polymerase II subunit GRINL1A, isoforms 4/5) is a component of RNA Polymerase II (complex).
  Evidence (PMID 9852112; Homo sapiens, HeLa cell): Pol II is composed of 10–12 polypeptides ranging in size from 220 to 7 kDa, depending on the source of purification (11, 12, 13). The subunits of human pol II (or RNA polymerase B) have been defined as RPB1 (220 kDa), RPB2 (140 kDa), RPB3 (33 kDa), RPB4 (18 kDa), RPB5 (28 kDa), RPB6 (19 kDa), RPB7 (27 kDa), RPB8 (17 kDa), RPB9 (14.5 kDa), RPB10alpha (or RPB12, 7.0 kDa), RPB10beta (or RPB10, 7.6 kDa), and RPB11 (14 kDa) (3,11, 12, 13). RPB5, RPB6, RPB8, RPB10alpha, and RPB10beta are shared by all three eukaryotic RNA polymerases, whereas the rest of the RPB components are unique to pol II
26. POLR2M (DNA-directed RNA polymerase II subunit GRINL1A) is a component of RNA Polymerase II (complex).
  Evidence (PMID 9852112; Homo sapiens): Pol II is composed of 10–12 polypeptides ranging in size from 220 to 7 kDa, depending on the source of purification (11, 12, 13). The subunits of human pol II (or RNA polymerase B) have been defined as RPB1 (220 kDa), RPB2 (140 kDa), RPB3 (33 kDa), RPB4 (18 kDa), RPB5 (28 kDa), RPB6 (19 kDa), RPB7 (27 kDa), RPB8 (17 kDa), RPB9 (14.5 kDa), RPB10alpha (or RPB12, 7.0 kDa), RPB10beta (or RPB10, 7.6 kDa), and RPB11 (14 kDa) (3,11, 12, 13). RPB5, RPB6, RPB8, RPB10alpha, and RPB10beta are shared by all three eukaryotic RNA polymerases, whereas the rest of the RPB components are unique to pol II